Organism: Campylobacter jejuni subsp. jejuni serotype O:2 (strain ATCC 700819 / NCTC 11168)

Sub-pathway: 2-amino-4-hydroxy-6-hydroxymethyl-7,8-dihydropteridine diphosphate from 7,8-dihydroneopterin triphosphate
Step 4 of 4: 2-amino-4-hydroxy-6-hydroxymethyldihydropteridine pyrophosphokinase, gene folK (Cj0065c), UniProt Q9PJ54, EC 2.7.6.3
  6-hydroxymethyl-7,8-dihydropterin + ATP = (7,8-dihydropterin-6-yl)methyl diphosphate + AMP + H(+) [RHEA:11412]
  Function: Catalyzes the transfer of pyrophosphate from adenosine triphosphate (ATP) to 6-hydroxymethyl-7,8-dihydropterin, an enzymatic step in folate biosynthesis pathway.
  Evidence for the pathway: by similarity

Pathway: tetrahydrofolate biosynthesis (cofactor biosynthesis) in Campylobacter jejuni subsp. jejuni serotype O:2 (strain ATCC 700819 / NCTC 11168).
